Automatic matches of the figure's words to Homo sapiens gene names (unchecked): TNF, SKI, PAK1, PBK
Automatic matches of the figure's words to Mus musculus gene names (unchecked): Tnf, Ski, Pak1, Pbk

Caption: Hypothesized mechanisms for sphingolipids in cardioprotective signaling in response to ischemia or hypoxia. First, ischemia/reperfusion activates sphingosine kinase 1 (SK1) through a PKCε-dependent mechanism and induces the enzymatic processing or “shedding” of membrane-bound TNFα (pro-TNF) by metallomatrix proteases (also known as TACE, or TNFα-converting enzyme) in the extracellular matrix of the cardiomyocyte. TNFα is released, which acts in a paracrine fashion on cardiomyocyte TNFα receptors (TNFRI) that, in turn, activate the sphingomyelin signal transduction system. The principal signaling molecule produced by the TNFα trigger is SPH, the majority of which crosses the sarcolemma membrane and is released into the extracellular fluid compartment. It is also known that blood platelets and other blood components that possess SK1 convert SPH to S1P. S1P is cardioprotective through both intracellular and putative “inside-out” pathways, the latter involving S1P1 and S1P3 receptors. SPH is also cardioprotective through a PKG/PKA-dependent pathway. Therefore, in contrast to S1P, the cardioprotective effects of sphingosine may not be mediated through S1P-specific G-protein-coupled receptor. PCI, percutaneous coronary intervention.
Paper: Activation of Pak1/Akt/eNOS signaling following sphingosine-1-phosphate release as part of a mechanism protecting cardiomyocytes against ischemic cell injury. Emmanuel Eroume A. Egom, et al. Am J Physiol Heart Circ Physiol. 2011 Oct;301(4):H1487-H1495. PMC3197364, F6
Pathway figure: Hypothesized mechanisms for sphingolipids in cardioprotective signaling in response to ischemia or hypoxia
